MNXR108257: 3-cresol,NADPH:oxogen oxidoreductase (2-hydroxylating)

Reaction: 3-methylcatechol + NADP(+) + H2O = H(+) + 3-methylphenol + O2 + NADPH
Mass and charge balanced.
EC numbers: 1.14.13.7 (phenol 2-monooxygenase (NADPH))

The same reaction in each source database:
- KEGG R03566 (3-cresol,NADPH:oxogen oxidoreductase (2-hydroxylating)): 3-Cresol + Oxygen + NADPH + H+ <=> 2,3-Dihydroxytoluene + NADP+ + H2O
- ModelSEED rxn02545 (3-Cresol,NADPH:oxogen oxidoreductase (2-hydroxylating); R03566): NADPH + O2 + H+ + m-Cresol = H2O + NADP + 3-Methylcatechol
